Plant Sterol Metabolism. Δ7-Sterol-C5-Desaturase (STE1/DWARF7), Δ5,7-Sterol-Δ7-Reductase (DWARF5) and Δ24-Sterol-Δ24-Reductase (DIMINUTO/DWARF1) Show Multiple Subcellular Localizations in Arabidopsis thaliana (Heynh) L
Plant Sterol Metabolism. Δ7-Sterol-C5-Desaturase (STE1/DWARF7), Δ5,7-Sterol-Δ7-Reductase (DWARF5) and Δ24-Sterol-Δ24-Reductase (DIMINUTO/DWARF1) Show Multiple Subcellular Localizations in Arabidopsis thaliana (Heynh) L. Daniele Silvestro, et al. PLoS One. 2013;8(2):e56429. PMC3568079, F1

Sterol biosynthesis starts preferentially with cycloartenol in plants and lanosterol in animals and fungi. Main biosynthetic steps and sterols accumulating in the mutant lines considered in this study are indicated in colors: red, ste1; green, dwarf5; blue, dim1. The major observed enzymatic activity of the YFP-fused enzymes generated is also indicated by the same color code. LAS1 = lanosterol synthase, CAS1 = cycloartenol synthase. The dashed arrows are indicating more than one enzymatic step. Accurate sterol nomenclature can be found at IUPAC http://www.iupac.org/

Possible Homo sapiens genes, matched automatically to the figure's text: BCAR1, CACNA1G-AS1, DNAI7, LAS1L, ERG, SC5D, KCNH7
